Paper: PMC8517495
Pathway figure: Detection of bacteria using antimicrobial polymer derived via ring-opening metathesis (romp) pathway
